MNXR164503: pancreatic ribonuclease

Reaction: a 3'-half-tRNA molecule with a 5'-OH end (MNXM729271) + an [RNA]-3'-cytidine-3'-phosphate (MNXM744029) = an [RNA] containing cytidine (MNXM744033) + H2O (WATER)
Not balanced or not checked.
EC numbers: 4.6.1.18 (pancreatic ribonuclease)

The same reaction in each source database:
- MetaCyc RXN-19932: an [RNA] containing cytidine + H2O => an [RNA]-3'-cytidine-3'-phosphate + a 5'-hydroxy-ribonucleotide-3'-[RNA] + H+
